SLC6A3: pathway-derived functional interactions
Reactome functional interaction network. Organism: Homo sapiens.

SLC6A3 is functionally linked, without direction, to [same complex, shared input] SNCA.